# The Mixed Lineage Kinase Domain-like (MLKL) Family (TC 1.A.105)

Transporter Classification Database family. Class 1: Channels/Pores; subclass 1.A: α-Type Channels. Superfamily: Ankyrin Repeat Domain-containing (Ank) Superfamily.

The mixed lineage kinase domain-like (MLKL) protein is a key factor in tumor necrosis factor-induced necroptosis. Studies on necroptosis execution revealed a commitment role of MLKL in membrane disruption. Xia et al. 2016 demonstrated that MLKL forms cation channels that are permeable preferentially to Mg2+ rather than Ca2+ in the presence of Na+ and K+. Moreover, the N-terminal domain containing six helices (H1-H6) is sufficient to form channels. Using the substituted cysteine accessibility method, helix H1, H2, H3, H5 and H6 appeared to be transmembrane segments, while H4 is located in the cytoplasm. Finally, MLKL-induced membrane depolarization and cell death exhibit a positive correlation to its channel activity. The Mg2+-preferred permeability and five transmembrane segment topology distinguish MLKL from previously identified Mg2+-permeable channels and thus establish MLKL as a novel class of cation channels.